Organism: Homo sapiens

Regulation collected from pathway and interaction resources:
1. AR (Androgen receptor) regulates transcription of [this gene product] [HTRIdb; PMID 20610535]
2. E2F4 (Transcription factor E2F4) regulates transcription of [this gene product] [HTRIdb, JASPAR, PAZAR, DoRothEA confidence C; PMID 17531812]

Intercellular roles and location: cell surface, extracellular, intracellular, plasma membrane, plasma membrane transmembrane, receptor, transmembrane

Target: OPN3
Identifier: Q9H1Y3
Protein name: Opsin-3